# KCNA10
Organism: Homo sapiens
Identifier: Q16322
Protein name: Potassium voltage-gated channel subfamily A member 10

Regulation collected from pathway and interaction resources:
- Binding partners, no direction known: POMP [BioGRID, HPRD, Lit-BM-17; PMID 12060596]

Intercellular roles and location: ion channel, receptor, transmembrane, transporter